Mir3099 (MGI:MGI:4441433)
GO-CAM causal activity model. Organism: Mus musculus.

Annotated activities:
- Mir3099 acts causally upstream of or within cellular response to retinoic acid [direct assay: PMID 21466694]